Regulation of reproduction enabled by lepr (D.rerio)
Organism: Danio rerio
Type: Gene Ontology causal activity model

Activities:
1. activity of lepr [mutant phenotype: PMID 35139421]
   is causally upstream of or within ovulation [mutant phenotype: PMID 35139421]

2. activity of lepr [mutant phenotype: PMID 35139421]
   is causally upstream of or within oocyte maturation [mutant phenotype: PMID 35139421]

Gene products: lepr